# Ajugasterone C
KEGG compound C08811
Also called: 2beta,3beta,11alpha,14,20,22R-Hexahydroxy-5beta-cholest-7-en-6-one

Properties:
* Formula: C27H44O7
* Exact mass: 480.3087
* Mol weight: 480.63

Classification:
* Lipids > ST  Sterol lipids > ST01 Sterols > ST0101 Cholesterol and derivatives
* Phytochemical compounds > Terpenoids > Steroids > Cholestane

Cross-references:
* CAS: 23044-80-6
* PubChem: 11004
* KNApSAcK: C00003643
* NIKKAJI: J16.203E
